Possible Homo sapiens genes, matched automatically to the figure's text: TH, MTOR, CD4

Caption: Amino acid metabolism modulates T cell survival and lineage commitment. A T cell activation increases the expression of amino acid transporters that import glutamine and arginine. Glutamine catabolism plays a crucial role in regulating the differentiation of naïve CD4 + T cells into Th1 cells, Th17 cells, or Treg cells. Excessive serine accumulation leads to mTOR hyperactivation and impairs the suppressive function of Treg cells. Arginine catabolism fuels polyamine biosynthesis and is necessary for maintaining CD4 + T cell subset identity. B The glutamine-glutamate-α-KG pathway shapes the epigenetic landscape, posttranslationally modifies proteins (i.e., glutarylation), and removes toxic ammonia in CD8 + T cells. CD8 + T cells require methionine and its downstream metabolite SAM to regulate histone methylation, STAT5 expression, and antitumor responses. Serine and glycine metabolism fuels one-carbon metabolism, glutathione generation, and de novo sphingolipid synthesis in CD8 + T cells. Tryptophan depletion or supplementation with its downstream product kynurenine inhibits T cell proliferation. Arginine metabolism promotes the activation and survival of antitumor CD8 + T cells. Arginine methylation in Sm proteins facilitates signal transduction by regulating pre-mRNA splicing of IL2rg and JAK3. α-KG α-ketoglutarate, GAB γ-aminobutyrate, GSH glutathione, Kyn kynurenine, 5-HTP 5-hydroxytryptophan. Images were created with Biorender.com, with permission
Paper: Cellular metabolism regulates the differentiation and function of T-cell subsets. Sicong Ma, et al. Cell Mol Immunol. 2024 Apr 2;21(5). PMC11061161, F3
Pathway figure: Amino acid metabolism modulates T cell survival and lineage commitment
